Reaction: 2-Hydroxymuconate <=> gamma-Oxalocrotonate
KEGG reaction R03966

## Equation
2-Hydroxymuconate <=> gamma-Oxalocrotonate

## Compounds
* 2-Hydroxymuconate (C02501, C6H6O5)
* gamma-Oxalocrotonate (C03453, C6H6O5)

## Substrate-product pairs
* 2-Hydroxymuconate / gamma-Oxalocrotonate (RC01040)

## Pathways
* Benzoate degradation (map00362)
* Dioxin degradation (map00621)
* Metabolic pathways (map01100)
* Microbial metabolism in diverse environments (map01120)
* Degradation of aromatic compounds (map01220)

## Modules
* Catechol meta-cleavage, catechol => acetyl-CoA / 4-methylcatechol => propanoyl-CoA (M00569)

## Enzymes
* 2-hydroxymuconate tautomerase (EC 5.3.2.6)

## Orthologs
* 4-oxalocrotonate tautomerase (praC, xylH, K01821): E. coli pptA

## Cross-references
* RHEA: 32214
